a 3-(omega-methylsulfanyl)alkylmalate (cpd43374) in ModelSEED biochemistry

Formed in:
- a 2-(omega-methylsulfanyl)alkylmalate <=> a 3-(omega-methylsulfanyl)alkylmalate (rxn52998)
Consumed in:
- a 3-(omega-methylsulfanyl)alkylmalate <=> H2O + a 2-(omega-methylsulfanyl)alkylmaleate (rxn53000)